LGALS7
Organism: Homo sapiens
Identifier: P47929
Protein name: Galectin-7

Regulation collected from pathway and interaction resources:
1. MAP3K3 (Mitogen-activated protein kinase kinase kinase 3) acts on LGALS7 [PhosphoPoint, SPIKE; PMID 14743216, 17145710]
2. Signalling regulators without a cited paper, each acts on LGALS7: ATM [SPIKE]
3. Signalling regulators without a cited paper, each inhibits LGALS7: BAG1, MTA1, MYB, TXNRD1 [Wang]
4. TAF1 (Transcription initiation factor TFIID subunit 1) represses transcription of LGALS7 [GOA; PMID 24289924]
5. TP53 (Cellular tumor antigen p53) induces transcription of LGALS7 [ExTRI, NTNU.Curated, PAZAR, DoRothEA confidence D; PMID 23967302]
6. Binding partners, no direction known: CA12 [HPRD, SPIKE; PMID 16169070]; LGALS7 [HINT, HPRD; PMID 22059385, 25367374, 25945972, 27416897, 34673030, 36293173, 9760227]; WIPI1 [SPIKE; PMID 20562859]

Intercellular roles and location: ecm, extracellular, intracellular, secreted, secreted receptor